Regulon: CGSSp9BS68_07962 regulon
Organism: Streptococcus pneumoniae SP9-BS68
Source: Abasy Atlas

Targets (5):
- CGSSp9BS68_05646, excinuclease ABC subunit B
- CGSSp9BS68_05651, glucose-6-phosphate 1-dehydrogenase
- CGSSp9BS68_07957, glutamine synthetase, type I
- CGSSp9BS68_07962, transcriptional regulator, MerR family protein
- CGSSp9BS68_05641, amino acid ABC transporter, amino acid-binding protein/permease protein
